MNXR206049: reaction in the MetaNetX namespace

Reaction: 2 D-glucose = maltose + H2O
Mass and charge balanced.
Compounds:
- D-glucose (MNXM1364061; chebi:4167), C6H12O6, charge 0, SMILES OC[C@H]1OC(O)[C@H](O)[C@@H](O)[C@@H]1O
- maltose (named as in the source reaction)
- H2O (WATER; mnx:WATER), H2O, charge 0, SMILES [H]O[H]

The same reaction in each source database:
- VMH MALT: Water + Maltose => 2 D-glucose
- VMH MALTe: Water + Maltose => 2 D-glucose
- VMH MALTly: Water + Maltose => 2 D-glucose
